MNXR201840: reaction in the MetaNetX namespace

Reaction: S-adenosyl-L-homocysteine + scutellarein 7-methyl ether = S-adenosyl-L-methionine + scutellarein
Mass and charge balanced.
Compounds:
- S-adenosyl-L-homocysteine (MNXM1102167; chebi:57856), C14H20N6O5S, charge 0, SMILES NC1=NC=NC2=C1N=CN2[C@@H]1O[C@H](CSCC[C@H]([NH3+])C(=O)[O-])[C@@H](O)[C@H]1O
- scutellarein 7-methyl ether (MNXM82481; chebi:192701), C16H12O6, charge 0, SMILES COC1=CC2=C(C(=O)C=C(C3=CC=C(O)C=C3)O2)C(O)=C1O
- S-adenosyl-L-methionine (MNXM1363767; chebi:59789), C15H23N6O5S, charge 1, SMILES C[S+](CC[C@H]([NH3+])C(=O)[O-])C[C@H]1O[C@@H](N2C=NC3=C2N=CN=C3N)[C@H](O)[C@@H]1O
- scutellarein (MNXM7762; chebi:78328), C15H9O6, charge -1, SMILES O=C1C=C(C2=CC=C(O)C=C2)OC2=C1C(O)=C(O)C([O-])=C2

The same reaction in each source database:
- Rhea 73079: scutellarein + S-adenosyl-L-methionine = scutellarein 7-methyl ether + S-adenosyl-L-homocysteine
